Text mining of the figure suggests these Homo sapiens genes: BDNF, NGF, ADAM17
Text mining of the figure suggests these Mus musculus genes: Bdnf, Ngf, Adam17

Caption: Schematic representation of the effects of NGF/TrkA and BDNF/TrkB, which are involved in several signaling pathways in ovarian cancer. Ovarian cancer cells express and secrete NGF. Through the activation of TrKA, NGF induces angiogenesis by directly stimulating the proliferation of endothelial cells. Nerve growth factor also regulates angiogenesis indirectly through the production of VEGF by ovarian cancer cells. In addition, NGF increases COX-2 levels, which induces the production of PGE-2. PGE-2 has been associated with invasion in cancer cells. ADAM17 also appears to be regulated by the activation of NGF/TrkA. Activation of the BDNF/TrkB pathway also confers migration, invasion, angiogenesis, and anoikis resistance to ovarian cancer cells. Norepinephrine can also bind to ADRB3 expressed by ovarian cancer cells to induce the production of BDNF, which then acts on TrkB receptors on nerve cells to increase the innervation of tumor tissues.
Paper: Stress Hormones: Emerging Targets in Gynecological Cancers. Guoqiang Chen, et al. Front Cell Dev Biol. 2021;9:699487. PMC8299464, F2
Pathway figure: Stress Hormones: Emerging Targets in Gynecological Cancers
